Pcdhga6 (MGI:MGI:1935218)
GO-CAM causal activity model. Organism: Mus musculus.

Annotated activities:
- Pcdhga6 has no recorded molecular function [GO_REF:0000015]
Other statements:
- Pcdhga6 (located in membrane) [PMID 15347688]